MNXR193677: reaction in the MetaNetX namespace

Reaction: PMF (MNXM01) [side 1] + alpha-L-Col-(1->2)-beta-D-Gal-(1->3)-beta-D-GlcNAc-(1->3)-alpha-D-Gal-(1->3)-GalNAc-PP-Und (MNXM1132563) [side 2] = PMF (MNXM01) [side 2] + alpha-L-Col-(1->2)-beta-D-Gal-(1->3)-beta-D-GlcNAc-(1->3)-alpha-D-Gal-(1->3)-GalNAc-PP-Und (MNXM1132563) [side 1]
Mass and charge balanced. Transport between compartments.
EC numbers: 7.5.99.a

The same reaction in each source database:
- MetaCyc RXN-22121: alpha-L-Col-(1->2)-beta-D-Gal-(1->3)-beta-D-GlcNAc-(1->3)-alpha-D-Gal-(1->3)-GalNAc-PP-Und [inside] + H+ [outside] => alpha-L-Col-(1->2)-beta-D-Gal-(1->3)-beta-D-GlcNAc-(1->3)-alpha-D-Gal-(1->3)-GalNAc-PP-Und [outside] + H+ [inside]
